YBX3 (Homo sapiens): relations recorded in Comparative Toxicogenomics Database
This database curates links between chemicals and genes. Its gene-to-gene pairs are inferred by rule, often only because both genes are linked to the same chemical, so the cited papers may not show a direct effect.

YBX3 has its expression controlled by FGF2 [PMID 37664457]; INS [PMID 28628672]; NOG [PMID 27188386]; TGFB1 [PMID 30165855].
YBX3 is affected by 17beta-estradiol [PMID 30165855]; 3-isobutyl-1-methyl-7H-xanthine [PMID 28628672]; 4,4'-sulfonyldiphenol [PMID 28628672]; 4-hydroxynon-2-enal [PMID 12419474]; FR900359 [PMID 37730182]; Lactic Acid [PMID 30851411]; N-methyl-4-phenylpyridinium [PMID 24810058]; Selenium [PMID 19244175]; Vitamin E [PMID 19244175]; acrolein [PMID 32699268]; aflatoxin B1 [PMID 20106945, 27153756]; all-trans-retinoic acid [PMID 33167477]; alpha-pinene [PMID 32699268]; arsenite(3-) [PMID 22959463]; beauvericin [PMID 29203277]; bisphenol A [PMID 20678512, 28628672, 30816183, 30903817, 31629898, 34186270 and 1 more]; cadmium dichloride [PMID 25851441]; caffeine [PMID 35688186]; chloropicrin [PMID 26352163]; cisplatin [PMID 21858171, 27594783]; cobalt dichloride [PMID 19376846]; copper(II) sulfate [PMID 19549813]; coumarin [PMID 35688186]; cyclosporin A [PMID 19770486, 20106945, 25562108]; dexamethasone [PMID 28628672].
YBX3 is affected by dicrotophos [PMID 28302478]; dorsomorphin [PMID 27188386]; indometacin [PMID 28628672]; ivermectin [PMID 32959892]; methylmercury chloride [PMID 23179753, 26272509, 27188386]; ozone [PMID 32699268]; phenol red [PMID 31629898]; phenylmercury acetate [PMID 26272509, 27188386]; piroxicam [PMID 21858171]; quercetin [PMID 35688186]; ribonucleotide; sodium arsenite [PMID 12760830]; tert-butyl hydroperoxide [PMID 12419474]; urethane [PMID 28818685]; volatile organic compound [PMID 32699268].